L20_leader regulon
Lactobacillus helveticus DPC 4571, RegPrecise 3

Biological process: Ribosome biogenesis
Regulator family: RF00558
Regulog: L20_leader - Lactobacillaceae
Regulator type: RNA regulatory element
Size: 3 genes in 1 operons
Method: comparative genomics reconstruction; positions are relative to the first gene's start codon

Regulated operons:
Operon infC-rpmI-rplT
  Element: TGAGAACAAGAAGAA... at -315 (score 61.4)
  infC (lhv_1598): Translation initiation factor 3
  rpmI (lhv_1597): LSU ribosomal protein L35p
  rplT (lhv_1596): LSU ribosomal protein L20p
